Chromosome and Associated Proteins (part 3 of 3)
KEGG BRITE hierarchy ko03036

Eukaryotic type
      K03362 FBXW1_11, BTRC, beta-TRCP; F-box and WD-40 domain protein 1/11
      K08861 PLK2; polo-like kinase 2 [EC:2.7.11.21]
      K08863 PLK4; polo-like kinase 4 [EC:2.7.11.21]
      K07936 RAN; GTP-binding nuclear protein Ran
      K14290 XPO1, CRM1; exportin-1
      K11276 NPM1; nucleophosmin 1
      K26160 CENATAC; centrosomal AT-AC splicing factor
    Other centrosome duplication proteins
      K16726 ANKRD17, MASK; ankyrin repeat domain-containing protein 17
      K16727 ARHGEF10; Rho guanine nucleotide exchange factor 10
      K08775 BRCA2, FANCD1; breast cancer 2 susceptibility protein
      K08796 BRSK; BR serine/threonine kinase [EC:2.7.11.1]
      K16541 CCDC14; coiled-coil domain-containing protein 14
      K06645 CDC25A; M-phase inducer phosphatase 1 [EC:3.1.3.48]
      K05867 CDC25C; M-phase inducer phosphatase 3 [EC:3.1.3.48]
      K10727 CDT1; chromatin licensing and DNA replication factor 1
      K16729 CHORDC1, CHP1; cysteine and histidine-rich domain-containing protein
      K12869 CRN, CRNKL1, CLF1, SYF3; crooked neck
      K10263 FBXW5; F-box and WD-40 domain protein 5
      K04402 GADD45; growth arrest and DNA-damage-inducible protein
      K16731 GOLGA1; Golgin subfamily A member 1
      K13539 LMLN; leishmanolysin-like peptidase [EC:3.4.24.-]
      K02209 MCM5, CDC46; DNA replication licensing factor MCM5 [EC:5.6.2.3]
      K02603 ORC1; origin recognition complex subunit 1
      K02604 ORC2; origin recognition complex subunit 2
      K02605 ORC3; origin recognition complex subunit 3
      K16732 PRC1, ASE1, MAP65; Ase1/PRC1/MAP65 family protein
      K16733 RACGAP1, Tum; Rac GTPase-activating protein 1
      K16734 SAC3D1, SHD1; SAC3 domain-containing protein 1
      K26251 CEP295; centrosomal protein CEP295
      K27678 ENKD1; enkurin domain-containing protein 1
  Nde1-Su48 complex
    K11674 MCRS1, INO80Q; microspherule protein 1
    K16737 ZNF365, Su48; protein ZNF365
    K16738 NDE1, NUDE; nuclear distribution protein NudE
    K16739 NDEL1; nuclear distribution protein NudE-like 1
  LINC complex
    K19326 SYNE1; nesprin-1
    K19346 SYNE2; nesprin-2
    K21761 SYNE3; nesprin-3
    K23401 SYNE4; nesprin-4
    K19347 SUN1_2; SUN domain-containing protein 1/2
    K21874 SUN3; SUN domain-containing protein 3
    K21875 SPAG4, SUN4; sperm-associated antigen 4
    K21876 SUN5; SUN domain-containing protein 5
    K22595 CCDC155, KASH5; protein KASH5
    K27866 CRWN, LINC; protein CROWDED NUCLEI
    K27867 WIT; WPP domain-interacting tail-anchored protein
    K27868 WPP; WPP domain-containing protein
    K27869 WIP; WPP domain-interacting protein
  3M complex
    K10613 CUL7; cullin 7
    K17561 CCDC8; coiled-coil domain-containing protein 8
    K19574 OBSL1; obscurin-like protein 1
  Gypsy chromatin insulator complex
    K28001 CP190; centrosome-associated zinc finger protein Cp190
    K28002 su(Hw); protein suppressor of hairy wing
    K28003 mod(mdg4); modifier of mdg4
  Other centrosome associated proteins
    K01623 ALDO; fructose-bisphosphate aldolase, class I [EC:4.1.2.13]
    K16741 ALMS1; alstrom syndrome protein 1
    K04575 ALS2; amyotrophic lateral sclerosis 2 protein
    K02085 APC; adenomatosis polyposis coli protein
    K07943 ARL2; ADP-ribosylation factor-like protein 2
    K16742 ARL2BP, BART; ADP-ribosylation factor-like protein 2-binding protein
    K16743 ASPM, ASP; abnormal spindle-like microcephaly-associated protein
    K04385 AXIN2; axin 2
    K04570 BCL2L1, bcl-xL; Bcl-2-like 1 (apoptosis regulator Bcl-X)
    K16756 BICDL, CCDC64; BICD family-like cargo adapter
    K16750 BLOC1S2; biogenesis of lysosome-related organelles complex 1 subunit 2
    K16751 C2CD3; C2 domain-containing protein 3
    K16752 CCDC15; coiled-coil domain-containing protein 15
    K16753 CCDC34; coiled-coil domain-containing protein 34
    K16755 CCDC61; coiled-coil domain-containing protein 61
    K16757 CCDC77; coiled-coil domain-containing protein 77
    K23693 CCDC78; coiled-coil domain-containing protein 78
    K16758 CCDC85B; coiled-coil domain-containing protein 85B
    K16759 CCDC102; coiled-coil domain-containing protein 102
    K28869 CCDC124; coiled-coil domain-containing protein 124
    K28870 RASGEF1; Ras-GEF domain-containing family member 1
    K16760 CCHCR1; coiled-coil alpha-helical rod protein 1
    K04393 CDC42; cell division control protein 42
    K06736 CDH2, CDHN, CD325; cadherin 2, type 1, N-cadherin
    K06808 CDH13; cadherin 13, H-cadherin
    K05689 CDH1, CDHE, CD324; cadherin 1, type 1, E-cadherin
    K16761 CEP44; centrosomal protein CEP44
    K16762 CEP57; centrosomal protein CEP57
    K16763 CEP63; centrosomal protein CEP63
    K16764 CEP68; centrosomal protein CEP68
    K16765 CEP78; centrosomal protein CEP78
    K16754 CEP83, CCDC41; centrosomal protein CEP83
    K16766 CEP85; centrosomal protein CEP85
    K16767 CEP112; centrosomal protein CEP112
    K16768 CEP350; centrosomal protein CEP350
    K08106 CHST15; N-acetylgalactosamine 4-sulfate 6-O-sulfotransferase [EC:2.8.2.33]
    K16769 CKAP2; cytoskeleton-associated protein 2
    K16770 CNTRL; centriolin
    K16771 CSPP1; centrosome and spindle pole-associated protein 1
    K12076 DLG1; disks large protein 1
    K15008 DLGAP1, GKAP; discs, large-associated protein 1
    K07195 EXOC7, EXO70; exocyst complex component 7
    K16773 FATS; fragile-site associated tumor suppressor
    K07192 FLOT, floT; flotillin
    K10595 HERC2; E3 ubiquitin-protein ligase HERC2 [EC:2.3.2.26]
    K02540 MCM2; DNA replication licensing factor MCM2 [EC:5.6.2.3]
    K02541 MCM3; DNA replication licensing factor MCM3 [EC:5.6.2.3]
    K19403 MCPH1; microcephalin
    K16775 MPHOSPH9, MPP9; M-phase phosphoprotein 9
    K16776 NAV1; neuron navigator 1
    K16777 NEURL4; neuralized-like protein 4
    K15608 PAX2; paired box protein 2
    K16493 PCDHA; protocadherin alpha
    K16778 PDPN; podoplanin
    K16779 RAB3IP, RABIN8; Rab-3A-interacting protein
    K07901 RAB8A, MEL; Ras-related protein Rab-8A
    K16780 SSNA1; sjoegren syndrome nuclear autoantigen 1
    K21762 WDR62; WD repeat-containing protein 62
    K25164 WRAP73, WDR8; WD repeat-containing protein WRAP73
    K21763 MAPKBP1; mitogen-activated protein kinase binding protein 1
    K21764 SPAG5; sperm-associated antigen 5
    K21765 MNR; protein moonraker
    K22766 FIGNL1; fidgetin-like protein 1 [EC:5.6.2.-]
    K09142 SPOUT1; methyltransferase [EC:2.1.1.-]
    K28210 KLHDC8B; kelch domain-containing protein 8B
    K28427 TMEM201; transmembrane protein 201
  Spindle formation proteins
    K11481 AURKA; aurora kinase A [EC:2.7.11.1]
    K16800 AUNIP, AIBP; aurora kinase A and ninein-interacting protein
    K16454 CCSAP; centriole, cilia and spindle-associated protein
    K16801 CEP19; centrosomal protein CEP19
    K16802 CEP70; centrosomal protein CEP70
    K16803 CKAP5; cytoskeleton-associated protein 5
    K15433 CGI99, CLE7, RLLM1; RLL motif containing protein 1
    K18423 CSE1, CAS, XPO2; exportin-2 (importin alpha re-exporter)
    K16771 CSPP1; centrosome and spindle pole-associated protein 1
    K16804 DLGAP5, DLG7; disks large-associated protein 5
    K16805 FAM83D, CHICA; protein FAM83D
    K15837 GPSM2; G-protein signaling modulator 2
    K16808 NUMA1; nuclear mitotic apparatus protein 1
    K27928 SAPCD2; suppressor APC domain-containing protein 2
    K10393 KIF2_24, MCAK; kinesin family member 2/24
    K10398 KIF11, EG5; kinesin family member 11
    K10402 KIF20; kinesin family member 20
    K17387 KIF23; kinesin family member 23
    K10405 KIFC1, ncd; kinesin family member C1 (minus-end-directed kinesin ATPase) [EC:5.6.1.4]
    K23940 KPNA1; importin subunit alpha-5
    K15043 KPNA2_7; importin subunit alpha-1/8
    K15042 KPNA5_6; importin subunit alpha-6/7
    K14293 KPNB1, IPO1; importin subunit beta-1
    K16806 MAP7D1; MAP7 domain-containing protein 1
    K16807 MAP7D3; MAP7 domain-containing protein 3
    K14302 NUP37; nuclear pore complex protein Nup37
    K14305 NUP43; nuclear pore complex protein Nup43
    K14304 NUP85; nuclear pore complex protein Nup85
    K14297 NUP98, ADAR2, NUP116; nuclear pore complex protein Nup98-Nup96
    K14301 NUP107, NUP84; nuclear pore complex protein Nup107
    K14300 NUP133; nuclear pore complex protein Nup133
    K14303 NUP160, NUP120; nuclear pore complex protein Nup160
    K14310 NUP205, NUP192; nuclear pore complex protein Nup205
    K20724 TMEM33; transmembrane protein 33
    K20721 RTN1; reticulon-1
    K20722 RTN2; reticulon-2
    K20723 RTN3; reticulon-3
    K20720 RTN4; reticulon-4
    K16794 PAFAH1B1, LIS1; platelet-activating factor acetylhydrolase IB subunit alpha
    K14298 RAE1, GLE2; mRNA export factor
    K07936 RAN; GTP-binding nuclear protein Ran
    K16491 STARD9, KIF16A; StAR-related lipid transfer protein 9
    K16810 TBCCD1; TBCC domain-containing protein 1
    K16811 TCHP; trichoplein keratin filament-binding protein
    K16812 TPX2; targeting protein for Xklp2
    K19865 PKHD1; fibrocystin
    K20875 NEK6; serine/threonine-protein kinase Nek6 [EC:2.7.11.34]
    K20876 NEK7; serine/threonine-protein kinase Nek7 [EC:2.7.11.34]
    K20878 NEK9, NERCC1; serine/threonine-protein kinase Nek9 [EC:2.7.11.38]
    K21441 ANKRD53; ankyrin repeat domain-containing protein 53
    K21443 PSRC1; proline/serine-rich coiled-coil protein 1
    K17082 FERMT1, KIND1; kindlin 1
    K26166 NUSAP1; nucleolar and spindle-associated protein 1
    K26673 FIGN; fidgetin
    K15075 MET18, MMS19; DNA repair/transcription protein MET18/MMS19
    K24730 CIAO1, CIA1; cytosolic iron-sulfur protein assembly protein CIAO1
    K26403 CIAO2, CIA2, FAM96; cytosolic iron-sulfur assembly component 2
    K10844 ERCC2, XPD; DNA excision repair protein ERCC-2 [EC:5.6.2.3]
    K27967 CCDC117; coiled-coil domain-containing protein 117
    K06944 DRG1, RBG1; developmentally-regulated GTP-binding protein 1 [EC:3.6.5.-]
    K24394 STU2; protein STU2
Sister chromatid separation proteins
  Securin and associated proteins
    K06635 PTTG; securin
    K26099 PTTG1IP; PTTG1-interacting protein
    K16828 PIM; pimples
    K16829 THR; protein three rows
  Separase
    K02365 ESP1; separase [EC:3.4.22.49]
  APC/C complex
    K03348 APC1, ANAPC1; anaphase-promoting complex subunit 1
    K03349 APC2, ANAPC2; anaphase-promoting complex subunit 2
    K03350 APC3, CDC27; anaphase-promoting complex subunit 3
    K03351 APC4, ANAPC4; anaphase-promoting complex subunit 4
    K03352 APC5, ANAPC5; anaphase-promoting complex subunit 5
    K03353 APC6, CDC16; anaphase-promoting complex subunit 6
    K03354 APC7, ANAPC7; anaphase-promoting complex subunit 7
    K03355 APC8, CDC23; anaphase-promoting complex subunit 8
    K03356 APC9; anaphase-promoting complex subunit 9
    K03357 APC10, ANAPC10, DOC1; anaphase-promoting complex subunit 10
    K03358 APC11, ANAPC11; anaphase-promoting complex subunit 11
    K03359 APC12, CDC26; anaphase-promoting complex subunit 12
    K12456 APC13, ANAPC13; anaphase-promoting complex subunit 13
    K12416 SWM1, APC13; anaphase-promoting complex subunit SWM1
    K25228 APC15, ANAPC15; anaphase-promoting complex subunit 15
    K25229 APC16, ANAPC16; anaphase-promoting complex subunit 16
    K03363 CDC20; cell division cycle 20, cofactor of APC complex
  Aurora kinases
    K11481 AURKA; aurora kinase A [EC:2.7.11.1]
    K11479 AURKB; aurora kinase B [EC:2.7.11.1]
    K11480 AURKC; aurora kinase C [EC:2.7.11.1]
    K08850 AURKX; aurora kinase, other [EC:2.7.11.1]
    Regulators of Aurora kinases
      K16682 AJUBA, LIMD1, WTIP; LIM domain-containing protein
      K16830 AURKAIP1, MRPS38; aurora kinase A-interacting protein (small subunit ribosomal protein S38)
      K16831 BORA; protein aurora borealis
      K04402 GADD45; growth arrest and DNA-damage-inducible protein
      K16832 NEDD9, HEF1, CASL; enhancer of filamentation 1
      K16833 PPP1R2, IPP2; protein phosphatase inhibitor 2
      K04409 PAK1; p21-activated kinase 1 [EC:2.7.11.1]
      K16812 TPX2; targeting protein for Xklp2
      K04451 TP53, P53; tumor protein p53
  TACC proteins
    K14281 TACC1; transforming acidic coiled-coil-containing protein 1
    K14282 TACC2; transforming acidic coiled-coil-containing protein 2
    K14283 TACC3, maskin; transforming acidic coiled-coil-containing protein 3
  Polo kinases
    K06631 PLK1; polo-like kinase 1 [EC:2.7.11.21]
    K08861 PLK2; polo-like kinase 2 [EC:2.7.11.21]
    K08862 PLK3, CNK; polo-like kinase 3 [EC:2.7.11.21]
    K08863 PLK4; polo-like kinase 4 [EC:2.7.11.21]
  Early mitotic inhibitors
    K10292 FBXO5, EMI1; F-box protein 5
    K10318 FBXO43, EMI2; F-box protein 43
Chromatin remodeling factors
  BAF complex
    K11647 SMARCA2_4; SWI/SNF-related matrix-associated actin-dependent regulator of chromatin subfamily A member 2/4 [EC:5.6.2.-]
    K11648 SMARCB1, SNF5, INI1; SWI/SNF-related matrix-associated actin-dependent regulator of chromatin subfamily B member 1
    K11649 SMARCC; SWI/SNF-related matrix-associated actin-dependent regulator of chromatin subfamily C
    K11650 SMARCD; SWI/SNF-related matrix-associated actin-dependent regulator of chromatin subfamily D
    K11651 SMARCE1; SWI/SNF-related matrix-associated actin-dependent regulator of chromatin subfamily E member 1
    K05692 ACTB_G1; actin beta/gamma 1
    K11340 ACTL6A, INO80K; actin-like protein 6A
    K11652 ACTL6B; actin-like protein 6B
    K25605 BCL7; B-cell CLL/lymphoma 7 protein
    K11653 ARID1; AT-rich interactive domain-containing protein 1
    K15623 SS18, SSXT, SYT, CREST; protein SSXT
    K22198 DPF1_3; zinc finger protein neuro-d4/cer-d4
    K13196 DPF2, REQ; zinc finger protein ubi-d4
  PBAF complex
    K11647 SMARCA2_4; SWI/SNF-related matrix-associated actin-dependent regulator of chromatin subfamily A member 2/4 [EC:5.6.2.-]
    K11648 SMARCB1, SNF5, INI1; SWI/SNF-related matrix-associated actin-dependent regulator of chromatin subfamily B member 1
    K11649 SMARCC; SWI/SNF-related matrix-associated actin-dependent regulator of chromatin subfamily C
    K11650 SMARCD; SWI/SNF-related matrix-associated actin-dependent regulator of chromatin subfamily D
    K11651 SMARCE1; SWI/SNF-related matrix-associated actin-dependent regulator of chromatin subfamily E member 1
    K05692 ACTB_G1; actin beta/gamma 1
    K11340 ACTL6A, INO80K; actin-like protein 6A
    K11652 ACTL6B; actin-like protein 6B
    K25605 BCL7; B-cell CLL/lymphoma 7 protein
    K11765 ARID2; AT-rich interactive domain-containing protein 2
    K11757 PBRM1, PB1; protein polybromo-1
    K11723 BRD7; bromodomain-containing protein 7
    K22197 BAF45A, PHF10; BRG1-associated factor 45A
  GBAF(ncBAF) complex
    K11647 SMARCA2_4; SWI/SNF-related matrix-associated actin-dependent regulator of chromatin subfamily A member 2/4 [EC:5.6.2.-]
    K11649 SMARCC; SWI/SNF-related matrix-associated actin-dependent regulator of chromatin subfamily C
    K11650 SMARCD; SWI/SNF-related matrix-associated actin-dependent regulator of chromatin subfamily D
    K11340 ACTL6A, INO80K; actin-like protein 6A
    K11652 ACTL6B; actin-like protein 6B
    K05692 ACTB_G1; actin beta/gamma 1
    K25605 BCL7; B-cell CLL/lymphoma 7 protein
    K15623 SS18, SSXT, SYT, CREST; protein SSXT
    K22184 BRD9; bromodomain-containing protein 9
    K25612 BICRA, GLTSCR1; BRD4-interacting chromatin-remodeling complex-associated protein
    K25613 BICRAL, GLTSCR1L; BRD4-interacting chromatin-remodeling complex-associated protein-like
  CHRAC complex
    K11654 SMARCA5, SNF2H, ISWI; SWI/SNF-related matrix-associated actin-dependent regulator of chromatin subfamily A member 5 [EC:5.6.2.-]
    K11655 BAZ1A, ACF1; bromodomain adjacent to zinc finger domain protein 1A
    K11656 CHRAC1, CHRAC15; chromatin accessibility complex protein 1
    K02326 POLE3; DNA polymerase epsilon subunit 3 [EC:2.7.7.7]
  RSF complex
    K11654 SMARCA5, SNF2H, ISWI; SWI/SNF-related matrix-associated actin-dependent regulator of chromatin subfamily A member 5 [EC:5.6.2.-]
    K11657 RSF1; remodeling and spacing factor 1
  WICH complex
    K11654 SMARCA5, SNF2H, ISWI; SWI/SNF-related matrix-associated actin-dependent regulator of chromatin subfamily A member 5 [EC:5.6.2.-]
    K11658 BAZ1B, WSTF; bromodomain adjacent to zinc finger domain protein 1B
  B-WICH complex
    K11654 SMARCA5, SNF2H, ISWI; SWI/SNF-related matrix-associated actin-dependent regulator of chromatin subfamily A member 5 [EC:5.6.2.-]
    K11658 BAZ1B, WSTF; bromodomain adjacent to zinc finger domain protein 1B
    K16911 DDX21; ATP-dependent RNA helicase DDX21 [EC:5.6.2.7]
    K17046 DEK; protein DEK
    K10841 ERCC6, CSB, RAD26; DNA excision repair protein ERCC-6
    K10356 MYO1; myosin I
    K02331 POL5, MYBBP1A; DNA polymerase phi [EC:2.7.7.7]
    K12828 SF3B1, SAP155; splicing factor 3B subunit 1
  NORC complex
    K11654 SMARCA5, SNF2H, ISWI; SWI/SNF-related matrix-associated actin-dependent regulator of chromatin subfamily A member 5 [EC:5.6.2.-]
    K15224 BAZ2A, TIP5; bromodomain adjacent to zinc finger domain protein 2A
  BRF complex
    K11654 SMARCA5, SNF2H, ISWI; SWI/SNF-related matrix-associated actin-dependent regulator of chromatin subfamily A member 5 [EC:5.6.2.-]
    K26167 BAZ2B; bromodomain adjacent to zinc finger domain protein 2B
  NuRD complex
    K06067 HDAC1_2; histone deacetylase 1/2 [EC:3.5.1.98]
    K11642 CHD3, MI2A; chromodomain-helicase-DNA-binding protein 3 [EC:5.6.2.-]
    K11643 CHD4, MI2B; chromodomain-helicase-DNA-binding protein 4 [EC:5.6.2.-]
    K10752 RBBP4, HAT2, CAF1, MIS16; histone-binding protein RBBP4
    K11659 RBBP7; histone-binding protein RBBP7
    K11660 MTA; metastasis-associated protein MTA
    K11591 MBD3; methyl-CpG-binding domain protein 3
    K23194 GATAD2; transcriptional repressor p66
    K23310 PHF6; PHD finger protein 6
    K26454 CDK2AP1; cyclin-dependent kinase 2-associated protein 1
    K26455 CDK2AP2; cyclin-dependent kinase 2-associated protein 2
  NuRF complex
    K11727 SMARCA1, SNF2L; SWI/SNF-related matrix-associated actin-dependent regulator of chromatin subfamily A member 1 [EC:5.6.2.-]
    K11728 BPTF, E(bx); nucleosome-remodeling factor subunit BPTF
    K10752 RBBP4, HAT2, CAF1, MIS16; histone-binding protein RBBP4
    K11659 RBBP7; histone-binding protein RBBP7
    K23406 BAP18; chromatin complexes subunit BAP18
  NuRF complex (fruit fly)
    K11654 SMARCA5, SNF2H, ISWI; SWI/SNF-related matrix-associated actin-dependent regulator of chromatin subfamily A member 5 [EC:5.6.2.-]
    K11728 BPTF, E(bx); nucleosome-remodeling factor subunit BPTF
    K10752 RBBP4, HAT2, CAF1, MIS16; histone-binding protein RBBP4
    K11726 NURF38; nucleosome-remodeling factor 38 kDa subunit [EC:3.6.1.1]
  CERF complex
    K11727 SMARCA1, SNF2L; SWI/SNF-related matrix-associated actin-dependent regulator of chromatin subfamily A member 1 [EC:5.6.2.-]
    K25830 CECR2; cat eye syndrome critical region protein 2
  SRCAP complex
    K11661 SRCAP, SWR1; helicase SRCAP/SWR1 [EC:5.6.2.-]
    K11340 ACTL6A, INO80K; actin-like protein 6A
    K11662 ACTR6, ARP6; actin-related protein 6
    K04499 RUVBL1, RVB1, INO80H; RuvB-like protein 1 [EC:5.6.2.4]
    K11338 RUVBL2, RVB2, INO80J; RuvB-like protein 2 [EC:5.6.2.3]
    K11324 DMAP1, SWC4, EAF2; DNA methyltransferase 1-associated protein 1
    K11341 YEATS4, GAS41, YAF9; YEATS domain-containing protein 4
    K11663 ZNHIT1, VPS71; zinc finger HIT domain-containing protein 1
    K11664 VPS72, TCFL1, YL1; vacuolar protein sorting-associated protein 72
  INO80 complex
    K11665 INO80, INOC1; chromatin-remodeling ATPase INO80 [EC:5.6.2.-]
    K11666 INO80B, ZNHIT4, PAPA1; INO80 complex subunit B
    K11667 INO80C, IES6; INO80 complex subunit C
    K11668 INO80D; INO80 complex subunit D
    K11669 INO80E; INO80 complex subunit E
    K11670 TEPT, INO80F; TCF3 fusion partner
    K11671 NFRKB, INO80G; nuclear factor related to kappa-B-binding protein
    K04499 RUVBL1, RVB1, INO80H; RuvB-like protein 1 [EC:5.6.2.4]
    K11338 RUVBL2, RVB2, INO80J; RuvB-like protein 2 [EC:5.6.2.3]
    K11340 ACTL6A, INO80K; actin-like protein 6A
    K11672 ACTR5, ARP5, INO80M; actin-related protein 5
    K11673 ACTR8, ARP8, INO80N; actin-related protein 8
    K11674 MCRS1, INO80Q; microspherule protein 1
  INO80 complex (yeast)
    K11665 INO80, INOC1; chromatin-remodeling ATPase INO80 [EC:5.6.2.-]
    K11675 IES1; Ino eighty subunit 1
    K11676 IES2; Ino eighty subunit 2
    K11677 IES3; Ino eighty subunit 3
    K11678 IES4; Ino eighty subunit 4
    K11679 IES5; Ino eighty subunit 5
    K11667 INO80C, IES6; INO80 complex subunit C
    K03140 TAF14; transcription initiation factor TFIID/TFIIF subunit
    K11680 NHP10; non-histone protein 10
    K04499 RUVBL1, RVB1, INO80H; RuvB-like protein 1 [EC:5.6.2.4]
    K11338 RUVBL2, RVB2, INO80J; RuvB-like protein 2 [EC:5.6.2.3]
    K11400 ARP4; actin-related protein 4
    K11672 ACTR5, ARP5, INO80M; actin-related protein 5
    K11673 ACTR8, ARP8, INO80N; actin-related protein 8
  RSC complex
    K11756 RSC1_2; chromatin structure-remodeling complex subunit RSC1/2
    K11758 RSC3_30; chromatin structure-remodeling complex subunit RSC3/30
    K11759 RSC4; chromatin structure-remodeling complex subunit RSC4
    K11760 RSC6; chromatin structure-remodeling complex subunit RSC6
    K11761 NPL6, RSC7; chromatin structure-remodeling complex protein RSC7
    K11762 RSC8, SWH3, SSR2; chromatin structure-remodeling complex subunit RSC8
    K11763 RSC9; chromatin structure-remodeling complex subunit RSC9
    K11764 LDB7, RSC14; chromatin structure-remodeling complex protein RSC14
    K11766 RSC58; chromatin structure-remodeling complex subunit RSC58
    K11767 ARP7, SWP61; actin-related protein 7
    K11768 ARP9, SWP59; actin-related protein 9
    K11769 HTL1; chromatin structure-remodeling complex protein HTL1
    K11770 SFH1; chromatin structure-remodeling complex subunit SFH1
    K11786 STH1_SNF2; ATP-dependent helicase STH1/SNF2 [EC:5.6.2.-]
  SWI/SNF complex
    K11771 SWI1, ADR6; SWI/SNF chromatin-remodeling complex subunit SWI1
    K11786 STH1_SNF2; ATP-dependent helicase STH1/SNF2 [EC:5.6.2.-]
    K11648 SMARCB1, SNF5, INI1; SWI/SNF-related matrix-associated actin-dependent regulator of chromatin subfamily B member 1
    K11772 SWI3; SWI/SNF complex subunit SWI3
    K11773 SNF6; SWI/SNF complex component SNF6
    K11774 SNF11; SWI/SNF complex component SNF11
    K11775 SNF12, SWP73; SWI/SNF complex component SWP73
    K11776 SWP82; SWI/SNF complex component SWP82
    K11767 ARP7, SWP61; actin-related protein 7
    K11768 ARP9, SWP59; actin-related protein 9
    K03140 TAF14; transcription initiation factor TFIID/TFIIF subunit
  SWR1 complex
    K11661 SRCAP, SWR1; helicase SRCAP/SWR1 [EC:5.6.2.-]
    K05692 ACTB_G1; actin beta/gamma 1
    K11400 ARP4; actin-related protein 4
    K04499 RUVBL1, RVB1, INO80H; RuvB-like protein 1 [EC:5.6.2.4]
    K11338 RUVBL2, RVB2, INO80J; RuvB-like protein 2 [EC:5.6.2.3]
    K11662 ACTR6, ARP6; actin-related protein 6
    K11341 YEATS4, GAS41, YAF9; YEATS domain-containing protein 4
    K11663 ZNHIT1, VPS71; zinc finger HIT domain-containing protein 1
    K11664 VPS72, TCFL1, YL1; vacuolar protein sorting-associated protein 72
    K11682 SWC3; SWR1-complex protein 3
    K11324 DMAP1, SWC4, EAF2; DNA methyltransferase 1-associated protein 1
    K11683 SWC7; SWR1-complex protein 7
    K11684 BDF1; bromodomain-containing factor 1
  ASTRA complex
    K08874 TRRAP; transformation/transcription domain-associated protein
    K04499 RUVBL1, RVB1, INO80H; RuvB-like protein 1 [EC:5.6.2.4]
    K11338 RUVBL2, RVB2, INO80J; RuvB-like protein 2 [EC:5.6.2.3]
    K11137 TELO2, TEL2; telomere length regulation protein
    K20403 TTI1; TELO2-interacting protein 1
    K24771 TTI2; TEL2-interacting protein 2
    K24767 ASA1; ASTRA-associated protein 1
  Other chromatin remodeling factors
    K08871 BRD2; bromodomain-containing protein 2
    K11721 BRD3; bromodomain-containing protein 3
    K11722 BRD4; bromodomain-containing protein 4
    K11724 BRDT; bromodomain testis-specific protein
    K20091 CHD2; chromodomain-helicase-DNA-binding protein 2 [EC:5.6.2.-]
    K14435 CHD5; chromodomain-helicase-DNA-binding protein 5 [EC:5.6.2.-]
    K14436 CHD6; chromodomain-helicase-DNA-binding protein 6 [EC:5.6.2.-]
    K14437 CHD7; chromodomain-helicase-DNA-binding protein 7 [EC:5.6.2.-]
    K04494 CHD8, HELSNF1; chromodomain helicase DNA binding protein 8 [EC:5.6.2.-]
    K14438 CHD9; chromodomain-helicase-DNA-binding protein 9 [EC:5.6.2.-]
    K20092 CHD1L; chromodomain-helicase-DNA-binding protein 1-like [EC:5.6.2.-]
    K23195 CTCF, CTCFL; transcriptional repressor CTCF
    K14439 SMARCAD1; SWI/SNF-related matrix-associated actin-dependent regulator of chromatin subfamily A containing DEAD/H box 1 [EC:5.6.2.-]
    K14440 SMARCAL1, HARP; SWI/SNF-related matrix-associated actin-dependent regulator of chromatin subfamily A-like protein 1 [EC:5.6.2.-]
    K19001 HELLS, DDM1; ATP-dependent DNA helicase
    K23408 CDCA7, CDCA7L, JPO1; cell division cycle-associated protein 7
    K17492 UBN; ubinuclein
    K21412 ANKLE2, LEM4; ankyrin repeat and LEM domain-containing protein 2
    K23225 SATB1; DNA-binding protein SATB1
    K23226 SATB2; DNA-binding protein SATB2
    K23196 ZBTB18_42; zinc finger and BTB domain-containing protein 18/42
    K23803 YY1AP1; YY1-associated protein 1
    K24135 MORC; MORC family CW-type zinc finger protein
    K25816 CCAR2, DBC1; cell cycle and apoptosis regulator protein 2
    K25831 LUZP1; leucine zipper protein 1
    K26100 PWWP2; PWWP domain-containing protein 2
    K27104 ZNF827; zinc finger protein 827
    K26273 SBNO, SNO, FGT1; protein strawberry notch
    K26796 HmgD_Z; high mobility group protein D/Z
    K25868 EBS, SHL; chromatin remodeling protein
    K28175 PHR, PHL, MYR; GARP family transcription factor, PHR1 subfamily
    K28991 SPX1_2; SPX domain-containing protein 1/2

Prokaryotic type
Nucleoid associated proteins
  HNS (histone-like nucleoid structuring protein)
    K03746 hns; DNA-binding protein H-NS
    K11685 stpA; DNA-binding protein StpA
    K24450 hmf, hmt; DNA-binding protein
    K26248 rok; repressor Rok
    K26249 lsr2; nucleoid-associated protein Lsr2
  HU (heat unstable protein)
    K05787 hupA; DNA-binding protein HU-alpha
    K03530 hupB; DNA-binding protein HU-beta
  IHF (integration host factor)
    K04764 ihfA, himA; integration host factor subunit alpha
    K05788 ihfB, himD; integration host factor subunit beta
  Other nucleoid associated proteins
    K05516 cbpA; curved DNA-binding protein
    K18997 cbpM; chaperone modulatory protein CbpM
    K05804 rob; AraC family transcriptional regulator, mar-sox-rob regulon activator
    K02313 dnaA; chromosomal replication initiator protein
    K12961 diaA; DnaA initiator-associating protein
    K11940 hspQ; heat shock protein HspQ
    K04047 dps; starvation-inducible DNA-binding protein
    K03557 fis; Fis family transcriptional regulator, factor for inversion stimulation protein
    K03666 hfq; host factor-I protein
    K05596 argP, iciA; LysR family transcriptional regulator, arginine and lysine transport system/DNA replication regulator
    K03719 lrp; Lrp/AsnC family transcriptional regulator, leucine-responsive regulatory protein
    K06899 ndpA; nucleoid-associated protein
    K03622 albA, sso10b; DNA/RNA-binding protein Alba
    K28135 mc1; chromosomal protein MC1
Chromosome partitioning proteins
  MukBEF complex
    K03632 mukB; chromosome partition protein MukB
    K03804 mukE; chromosome partition protein MukE
    K03633 mukF; chromosome partition protein MukF
  Condensin-like complex
    K03529 smc; chromosome segregation protein
    K05896 scpA; segregation and condensation protein A
    K06024 scpB; segregation and condensation protein B
    K24719 sph1; smc-like protein Sph1
  Divisome proteins
    K03590 ftsA; cell division protein FtsA
    K05589 ftsB; cell division protein FtsB
    K13052 divIC, divA; cell division protein DivIC
    K09812 ftsE; cell division transport system ATP-binding protein
    K03587 ftsI; cell division protein FtsI (penicillin-binding protein 3) [EC:3.4.16.4]
    K03466 ftsK, spoIIIE; DNA segregation ATPase FtsK/SpoIIIE, S-DNA-T family
    K03586 ftsL; cell division protein FtsL
    K03591 ftsN; cell division protein FtsN
    K03589 ftsQ; cell division protein FtsQ
    K03588 ftsW, spoVE, rodA; peptidoglycan glycosyltransferase [EC:2.4.99.28]
    K09811 ftsX; cell division transport system permease protein
    K03531 ftsZ; cell division protein FtsZ
    K03528 zipA; cell division protein ZipA
    K09888 zapA; cell division protein ZapA
    K09892 zapB; cell division protein ZapB
    K18657 zapC; cell division protein ZapC
    K18778 zapD; cell division protein ZapD
    K06916 zapE; cell division protein ZapE
    K07269 ytfB; cell division protein YtfB
    K01448 amiABC; N-acetylmuramoyl-L-alanine amidase [EC:3.5.1.28]
    K03585 acrA, mexA, adeI, smeD, mtrC, cmeA; membrane fusion protein, multidrug efflux system
  Inhibitors of FtsZ assembly
    K06286 ezrA; septation ring formation regulator
    K03610 minC; septum site-determining protein MinC
    K03609 minD; septum site-determining protein MinD
    K03608 minE; cell division topological specificity factor
    K04074 divIVA; cell division initiation protein
    K13053 sulA; cell division inhibitor SulA
    K09772 sepF; cell division inhibitor SepF
    K05501 slmA, ttk; TetR/AcrR family transcriptional regulator
  Other chromosome partitioning proteins
    K03645 seqA; negative modulator of initiation of replication
    K03569 mreB; rod shape-determining protein MreB and related proteins
    K03570 mreC; rod shape-determining protein MreC
    K03571 mreD; rod shape-determining protein MreD
    K05837 rodA, mrdB; peptidoglycan glycosyltransferase [EC:2.4.99.28]
    K03496 parA, soj; chromosome partitioning protein
    K03497 parB, spo0J; ParB family transcriptional regulator, chromosome partitioning protein
    K02621 parC; topoisomerase IV subunit A [EC:5.6.2.2]
    K02622 parE; topoisomerase IV subunit B [EC:5.6.2.2]
    K03495 gidA, mnmG, MTO1; tRNA uridine 5-carboxymethylaminomethyl modification enzyme
    K03501 gidB, rsmG; 16S rRNA (guanine527-N7)-methyltransferase [EC:2.1.1.170]
    K04094 trmFO, gid; methylenetetrahydrofolate--tRNA-(uracil-5-)-methyltransferase [EC:2.1.1.74]
    K03733 xerC; integrase/recombinase XerC
    K04763 xerD; integrase/recombinase XerD
    K11686 racA; chromosome-anchoring protein RacA
    K02499 yabN; tetrapyrrole methylase family protein / MazG family protein
    K03593 mrp, NUBPL; ATP-binding protein involved in chromosome partitioning
    K04095 fic, FICD, HYPE; cell filamentation protein, protein adenylyltransferase [EC:2.7.7.108]
    K03978 engB; GTP-binding protein
    K09762 whiA; cell division protein WhiA
